Reaction: H2O + 2-Oxoglutarate + 2 Hexacyanoferrate(III) <-> 2 H+ + CO2 + Succinate + 2 Hexacyanoferrate(II) (SABIO-RK)

Escherichia coli: oxoglutarate dehydrogenase (succinyl-transferring) (EC 1.2.4.2), sucA (P0AFG3). Source: Mammalian alpha-keto acid dehydrogenase complexes. II. An improved procedure for the preparation of 2-oxoglutarate dehydrogenase complex from pig heart muscle (PMID 6020442).
  2-Oxoglutarate + H2O + Hexacyanoferrate(III) => Succinate + CO2 + H+ + Hexacyanoferrate(II); cofactor Thiamine diphosphate, Ca2+; 30 °C; concentration(2-Oxoglutarate) 0.0357 M, concentration(Ca2+) 0.000714 M, concentration(Hexacyanoferrate(III)) 0.0179 M, Km(Thiamine diphosphate) 3e-06 M
Sus scrofa: oxoglutarate dehydrogenase (succinyl-transferring) (EC 1.2.4.2), OGDH (F1SSH8). Source: Mammalian alpha-keto acid dehydrogenase complexes. IV. Substrate specificities and kinetic properties of the pig heart pyruvate and 2-oxyoglutarate dehydrogenase complexes (PMID 5812959).
  H2O + 2-Oxoglutarate + Hexacyanoferrate(III) => Succinate + Hexacyanoferrate(II) + CO2 + H+; tissue heart muscle; cofactor Thiamine diphosphate; 37 °C; concentration(Hexacyanoferrate(III)) 0.0179 M, Km(2-Oxoglutarate) 0.0002 M, concentration(Thiamine diphosphate) 0.000143 M
Sus scrofa: oxoglutarate dehydrogenase (succinyl-transferring) (EC 1.2.4.2), OGDH (F1SSH8). Source: Mammalian alpha-keto acid dehydrogenase complexes. II. An improved procedure for the preparation of 2-oxoglutarate dehydrogenase complex from pig heart muscle (PMID 6020442).
  Hexacyanoferrate(III) + 2-Oxoglutarate + H2O => H+ + Succinate + CO2 + Hexacyanoferrate(II); tissue heart muscle; cofactor Thiamine diphosphate, Ca2+; 30 °C; concentration(Ca2+) 0.000714 M, Km(2-Oxoglutarate) 0.002 M, concentration(Thiamine diphosphate) 0.000143 M, concentration(Hexacyanoferrate(III)) 0.0179 M